Reaction: CTP + Pa hs 18 2 20 4 = diphosphate + Cdpdag hs 18 2 20 4
Not balanced or not checked.
Compounds:
- CTP (MNXM1103718; chebi:37563), C9H12N3O14P3, charge -4, SMILES NC1=NC(=O)N([C@@H]2O[C@H](COP(=O)([O-])OP(=O)([O-])OP(=O)([O-])[O-])[C@@H](O)[C@H]2O)C=C1
- Pa hs 18 2 20 4 (MNXM147257; biggM:pa_hs_18_2_20_4)
- diphosphate (MNXM11; chebi:33019), HO7P2, charge -3, SMILES [H]OP(=O)([O-])OP(=O)([O-])[O-]
- Cdpdag hs 18 2 20 4 (MNXM148152; biggM:cdpdag_hs_18_2_20_4)

The same reaction in each source database:
- BiGG: Diphosphate + Cdpdag hs 18 2 20 4[c] = CTP C9H12N3O14P3 + H+ + Pa hs 18 2 20 4[c]

Names: CDS 18 2 20 4

Source identifiers: BiGG CDS_18_2_20_4
MetaNetX MNXR96579
